Possible Homo sapiens genes, matched automatically to the figure's text: ACE2, FURIN, TMPRSS2

Caption: Infection pathway of cellular infectivity of SARS-COV-2 via Host cell protease surface receptor and subsequent drug targeting through phytopharmaceuticals mediated nasal or oral nebuliser for blocking of host-virus interaction during early endocytosis during therapeutic intervention.
Paper: Phytopharmaceuticals mediated Furin and TMPRSS2 receptor blocking: can it be a potential therapeutic option for Covid-19?. Partha Palit, et al. Phytomedicine. 2020 Oct 28 ;85:153396-153396. PMC7591300, F1
Pathway figure: Phytopharmaceuticals mediated Furin and TMPRSS2 receptor blocking: can it be a potential therapeutic option for Covid-19?
